Golgi transport in Komagataella pastoris
Subsystem of Irani2015 - Genome-scale metabolic model of P.pastoris N-glycosylation (BioModels BIOMD0000001096), a genome-scale metabolic model of Komagataella pastoris. It holds 11 reactions.

1. H2O golgi transport (r1182)
   H2O_H2O [vacuole] <-> H2O_H2O [golgi]

2. Phosphatidylserine golgi transport (r1183)
   Phosphatidylserine_C8H12NO10PR2 [cytosol] <-> Phosphatidylserine_C8H12NO10PR2 [golgi]

3. Phosphatidylethanolamine golgi transport (r1184)
   Phosphatidylethanolamine_C7H12NO8PR2 [golgi] <-> Phosphatidylethanolamine_C7H12NO8PR2 [cytosol]

4. D-Mannose Golgi transport (r2072_2)
   D-Mannose_C6H12O6 [golgi] <-> D-Mannose_C6H12O6 [cytosol]

5. GDP-D-mannose Golgi transport (r2084)
   GDP-D-mannose_C16H25N5O16P2 [golgi] <-> GDP-mannose_C16H25N5O16P2 [cytosol]

6. GDP Golgi transport (r2085)
   GDP_C10H15N5O11P2 [golgi] <-> GDP_C10H15N5O11P2 [cytosol]

7. UDP-GlcNAc transport, Golgi (r2110)
   UDP-N-acetyl-D-glucosamine_C17H27N3O17P2 [cytosol] <-> UDP-GlcNAc [golgi]

8. UDP transport, Golgi (r2111)
   UDP_C9H14N2O12P2 [cytosol] <-> UDP_C9H14N2O12P2 [golgi]

9. UDP-Galactose transport, Golgi (r2125)
   UDP-Galactose [cytosol] <-> UDP-Galactose [golgi]

10. Orthophosphate golgi transport (r1181)
   Orthophosphate_H3O4P [cytosol] + H+_H [cytosol] <-> Orthophosphate_H3O4P [golgi] + H+_H [golgi]

11. ADP-ATP golgi transport (r1185)
   ATP_C10H16N5O13P3 [cytosol] + ADP_C10H15N5O10P2 [golgi] + H+_H [golgi] <-> ADP_C10H15N5O10P2 [cytosol] + H+_H [cytosol] + ATP_C10H16N5O13P3 [golgi]